Acad9, acyl-CoA dehydrogenase family, member 9 (Rattus norvegicus)

Lipid-related gene in the LIPID MAPS Proteome Database (LMP013125). Gene ID 294973. UniProt B1WC61.

Synonyms: Nyggf2;
Alternate names: acyl-CoA dehydrogenase family member 9, mitochondrial; acyl-Coenzyme A dehydrogenase family, member 9;
Map Location: 2q25
Similarity: Belongs to the acyl-CoA dehydrogenase family
GO function: acyl-CoA dehydrogenase activity (IEA); flavin adenine dinucleotide binding (IEA)
GO component: dendrite (IEA); mitochondrion (IEA); nucleus (IEA)
Domains: Acyl-CoA dehydrogenase, conserved site; Acyl-CoA dehydrogenase/oxidase C-terminal; Acyl-CoA dehydrogenase/oxidase, N-terminal; Acyl-CoA dehydrogenase/oxidase, N-terminal and middle domain; Acyl-CoA oxidase/dehydrogenase, central domain